Processes involved in generation of the T cell-inflamed tumor microenvironment phenotype
Tumor and Host Factors Controlling Antitumor Immunity and Efficacy of Cancer Immunotherapy. Stefani Spranger, et al. Adv Immunol. ;130:75-93. PMC4864964, F1

Processes involved in generation of the T cell-inflamed tumor microenvironment phenotype. Innate immune sensing of tumors appears to be dominantly mediated by the host STING pathway, which results in type I IFN production and activation of Batf3-lineage DCs. This DC subset cross-presents antigens to CD8+ T cells, which once activated can be recruited into the inflamed tumor microenvironment and contribute to tumor control. The same STING pathway engagement likely leads to production of CXCL9 and CXCL10, which are the key chemokines that support effector T cell recruitment.

Text mining of the figure suggests these Homo sapiens genes: CD80, CXCL9, CXCL10
Text mining of the figure suggests these Mus musculus genes: Cd80, Cxcl9, Cxcl10
